Pathway: lycopene biosynthesis
Organism: Glycine max (Soybean) (Glycine hispida)

Class: Carotenoid biosynthesis

Member: 15-cis-phytoene desaturase, chloroplastic/chromoplastic, gene PDS1, UniProt P28553, EC 1.3.5.5
  2 a plastoquinone + 15-cis-phytoene = 9,9',15-tri-cis-zeta-carotene + 2 a plastoquinol [RHEA:30287]
  a plastoquinone + 15-cis-phytoene = 15,9'-di-cis-phytofluene + a plastoquinol [RHEA:46152]
  15,9'-di-cis-phytofluene + a plastoquinone = 9,9',15-tri-cis-zeta-carotene + a plastoquinol [RHEA:46156]
  Cofactors: FAD
  Location: Plastid, chloroplast. Plastid, chromoplast. Membrane; Peripheral membrane protein
